N-acetylmuramate degradation in Bacteroides thetaiotaomicron (strain ATCC 29148 / DSM 2079 / JCM 5827 / CCUG 10774 / NCTC 10582 / VPI-5482 / E50)

Class: Amino-sugar metabolism

Member: N-acetylmuramic acid 6-phosphate etherase, gene murQ (BT_0133), UniProt Q8ABH7, EC 4.2.1.126
  N-acetyl-D-muramate 6-phosphate + H2O = N-acetyl-D-glucosamine 6-phosphate + (R)-lactate [RHEA:26410]
  Function: Specifically catalyzes the cleavage of the D-lactyl ether substituent of MurNAc 6-phosphate, producing GlcNAc 6-phosphate and D-lactate.
  Evidence for the pathway: by sequence model
